MNXR94701: 1-acylglycerophosphoethanolamine O-acyltransferase (18:1(11Z)/18:1(9Z))

Reaction: 1-Acyl-sn-glycero-3-phosphoethanolamine (18:1(11Z)) (MNXM145879) + (9Z)-octadecenoyl-coa (MNXM728573) = PE(18:1(11Z)/18:1(9Z)) (MNXM71649) + CoA (MNXM727276)
Not balanced or not checked.

The same reaction in each source database:
- BiGG 1AGPEAT18111Z1819Z (1-acylglycerophosphoethanolamine O-acyltransferase (18:1(11Z)/18:1(9Z))): Coenzyme A + Phosphatidylethanolamine (18:1(11Z)/18:1(9Z)) = 1-Acyl-sn-glycero-3-phosphoethanolamine (18:1(11Z)) + (9Z)-octadecenoyl-coa
